Organism: Homo sapiens
Source: PhosphoSitePlus regulatory sites

Modified sites with a known effect (2):
- S57 phosphorylation: NQVRRRSsLLGSRLE | function: molecular association, regulation; protein conformation | protein binding: 14-3-3 sigma (induced); 14-3-3 epsilon (induced); 14-3-3 gamma (induced) | PMID 32633081
- S195 phosphorylation: RCAKRRGsTCVLAGM | domain START | function: activity, induced; molecular association, regulation; protein conformation | protein binding: 14-3-3 sigma (induced); 14-3-3 epsilon (induced); 14-3-3 gamma (induced) | PMID 10548884; 32633081

Protein: STAR (steroidogenic acute regulatory protein)
Protein type: Carrier; Lipid-binding; Mitochondrial
UniProt: P49675
